SYT10: pathway-derived functional interactions
Reactome functional interaction network. Organism: Homo sapiens.

SYT10 is functionally linked, without direction, to [same complex, shared input] NRXN1, NRXN2, NRXN3.